Sbsn (MGI:MGI:2446326)
Organism: Mus musculus
Type: Gene Ontology causal activity model

Annotated activities:
- Sbsn has no recorded molecular function [GO_REF:0000015]
- Sbsn has no recorded biological process [GO_REF:0000015]
Other statements:
- Sbsn (located in cytoplasm) [PMID 12228223]